SEPTIN2: pathway-derived functional interactions
Reactome functional interaction network. Organism: Homo sapiens.

SEPTIN2 acts on [activation] ACTR1A, AHI1, AKAP9, ALMS1, B9D1, B9D2, C2CD3, CC2D2A, CDK1, CDK5RAP2, CEP131, CEP135, CEP152, CEP162, CEP164, CEP192, CEP250, CEP290, CEP41, CEP43, CEP57, CEP63, CEP70, CEP72, CEP76, CEP78, CEP83, CEP89, CETN2, CKAP5, CLASP1, CNTRL, CPAP, CSNK1D, CSNK1E, DCTN1, DCTN2, DCTN3, DYNC1H1, DYNC1I2, DYNLL1, FBF1, HAUS1, HAUS2, HAUS3, HAUS4, HAUS5, HAUS6, HAUS7, HAUS8, HSP90AA1, IQCB1, KIF24, MAPRE1, MARK4, MKS1, NDE1, NEDD1, NEK2, NINL, NPHP1, NPHP4, ODF2, OFD1, PAFAH1B1, PCM1, PCNT, PLK1, PLK4, PPP2R1A, PRKACA, PRKAR2B, RPGRIP1L, SCLT1, SDCCAG8, SFI1, SSNA1, TCTN1, TCTN2, TCTN3, TMEM216, TMEM67, TTBK2, TUBA1A, TUBA4A, TUBB, TUBB4A, TUBB4B, TUBG1, YWHAE, YWHAG.
SEPTIN2 is acted on by [expression control] CEBPB, PAX5, YY1.
SEPTIN2 is functionally linked, without direction, to [same complex] EXOC7.
SEPTIN2 is inhibited by (-) [inhibition, same complex, shared input] IQGAP1.
SEPTIN2 is inhibited by (-) [inhibition] CDC42.